Organism: Clostridium kluyveri (strain NBRC 12016)

Sub-pathway: chorismate from D-erythrose 4-phosphate and phosphoenolpyruvate
Step 3 of 7: 3-dehydroquinate dehydratase, gene aroD (CKR_0911), UniProt B9E0D7, EC 4.2.1.10
  3-dehydroquinate = 3-dehydroshikimate + H2O [RHEA:21096]
  Evidence for the pathway: by sequence model
Step 6 of 7: 3-phosphoshikimate 1-carboxyvinyltransferase, gene aroA (CKR_0704), UniProt B9DZT0, EC 2.5.1.19
  3-phosphoshikimate + phosphoenolpyruvate => 5-O-(1-carboxyvinyl)-3-phosphoshikimate + phosphate [RHEA:21256]
  Location: Cytoplasm
  Evidence for the pathway: by sequence model

Pathway: chorismate biosynthesis (metabolic intermediate biosynthesis) in Clostridium kluyveri (strain NBRC 12016).
